Glycine, serine and threonine metabolism in Corynebacterium striatum
Subsystem of iCstr1054FB23 (BioModels MODEL2304270001), a genome-scale metabolic model of Corynebacterium striatum. It holds 26 reactions and 33 genes.

reaction | equation | compartment | EC | gene rule | PMID
Aspartate kinase | L-Aspartate + ATP <=> 4-Phospho-L-aspartate + ADP | default | 2.7.2.4 | I6I11_10170 | -
Aspartate-semialdehyde dehydrogenase | L-Aspartate 4-semialdehyde + NADP+ + Phosphate <=> 4-Phospho-L-aspartate + H+ + NADPH | default | 1.2.1.11 | I6I11_10175 | -
L-allo-threonine dehydrogenase | L-Allo-threonine + NADP+ <=> L-2-Amino-3-oxobutanoate + H+ + NADPH | default | 1.1.1.381 | I6I11_09685 | -
Choline dehydrogenase | Choline + NAD+ => Betaine aldehyde + H+ + NADH | default | 1.1.1.1 | I6I11_09700 | -
Betaine-aldehyde dehydrogenase | Betaine aldehyde + H2O + NAD+ => Glycine betaine + 2 H+ + NADH | default | 1.2.1.8 | I6I11_09690 | -
Betaine-aldehyde dehydrogenase | Betaine aldehyde + H2O + NADP+ => Glycine betaine + 2 H+ + NADPH | default | 1.2.1.8 | I6I11_09690 | -
Hydroxypyruvate reductase (NADH) | H+ + Hydroxypyruvate + NADH => (R)-Glycerate + NAD+ | default | 1.1.1.26, 1.1.1.29, 1.1.1.81 | I6I11_05730 | -
Glycerate kinase | ATP + (R)-Glycerate => 3-Phospho-D-glycerate + ADP + H+ | default | 2.7.1.31 | I6I11_03425 or I6I11_04390 | -
Phosphoglycerate dehydrogenase | 3-Phospho-D-glycerate + NAD+ => 3-Phosphohydroxypyruvate + H+ + NADH | default | 1.1.1.95 | I6I11_01845 | -
Phosphoserine transaminase | 3-Phosphohydroxypyruvate + L-Glutamate => 2-Oxoglutarate + O-Phospho-L-serine | default | 2.6.1.52 | I6I11_13410 | -
Phosphoserine phosphatase (L-serine) | H2O + O-Phospho-L-serine => Phosphate + L-Serine | default | 3.1.3.3 | I6I11_02330 or (I6I11_09370 and I6I11_10915 and I6I11_06370) | -
Glycine hydroxymethyltransferase, reversible | L-Serine + 5,6,7,8-Tetrahydrofolate <=> Glycine + H2O + 5,10-Methylenetetrahydrofolate | default | 2.1.2.1 | I6I11_00665 | -
Glycine-cleavage complex | Glycine + H+ + Lipoylprotein S2X => S Aminomethyldihydrolipoylprotein CH6NS2X + CO2 | default | 1.4.4.2 | I6I11_04880 or I6I11_04885 | -
Glycine cleavage complex | S Aminomethyldihydrolipoylprotein CH6NS2X + 5,6,7,8-Tetrahydrofolate => Dihydrolipolprotein H2S2X + 5,10-Methylenetetrahydrofolate + Ammonium | default | 2.1.2.10 | I6I11_04885 or (I6I11_04885 and I6I11_04890) | -
Glycine-cleavage complex | Dihydrolipolprotein H2S2X + NAD+ => H+ + Lipoylprotein S2X + NADH | default | 1.8.1.4 | I6I11_12270 | -
L-serine deaminase | L-Serine => Ammonium + Pyruvate | default | 4.3.1.15, 4.3.1.17, 4.3.1.19 | I6I11_03135 or I6I11_03680 | -
Tryptophan synthase (indoleglycerol phosphate) | C'-(3-Indolyl)-glycerol 3-phosphate + L-Serine => Glyceraldehyde 3-phosphate + H2O + L-Tryptophan | default | 4.2.1.20 | I6I11_09010 or (I6I11_09010 and I6I11_09015) | -
Phosphoglycerate mutase | D-Glycerate 2-phosphate <=> 3-Phospho-D-glycerate | default | 5.4.2.1, 5.4.2.11, 5.4.2.12 | I6I11_08195 or I6I11_10870 or I6I11_11015 or I6I11_05690 | -
Glycerate kinase | ATP + (R)-Glycerate => D-Glycerate 2-phosphate + ADP + H+ | default | 2.7.1.165, 2.7.1.31 | I6I11_03425 or I6I11_04390 | -
Hydroxypyruvate reductase (NADPH) | H+ + Hydroxypyruvate + NADPH => (R)-Glycerate + NADP+ | default | 1.1.1.79, 1.1.1.81 | I6I11_05730 | -
Homoserine dehydrogenase (NADPH) | L-Homoserine + NADP+ <=> L-Aspartate 4-semialdehyde + H+ + NADPH | default | 1.1.1.3 | I6I11_01310 | -
Homoserine kinase | ATP + L-Homoserine => ADP + H+ + O-Phospho-L-homoserine | default | 2.7.1.39 | I6I11_01315 | -
Threonine synthase | H2O + O-Phospho-L-homoserine => Phosphate + L-Threonine | default | 4.2.3.1 | I6I11_05000 | -
Threonine aldolase | L-Threonine => Acetaldehyde + Glycine | default | 4.1.2.48, 4.1.2.5 | I6I11_11890 | -
L-threonine dehydrogenase | NAD+ + L-Threonine => L-2-Amino-3-oxobutanoate + H+ + NADH | default | 1.1.1.103 | I6I11_10510 | -
L-threonine deaminase | L-Threonine => 2-Oxobutanoate + Ammonium | default | 4.3.1.19 | I6I11_03680 or I6I11_04540 | -

Genes: I6I11_10175, I6I11_10170, I6I11_09685, I6I11_09690, I6I11_09700, I6I11_04880, I6I11_04885, I6I11_04890, I6I11_12270, I6I11_00665, I6I11_03425, I6I11_04390, I6I11_05730, I6I11_01310, I6I11_01315, I6I11_01845, I6I11_08195, I6I11_10870, I6I11_11015, I6I11_05690, I6I11_13410, I6I11_02330, I6I11_09370, I6I11_10915, I6I11_06370, I6I11_03135, I6I11_03680, I6I11_11890, I6I11_10510, I6I11_04540, I6I11_05000, I6I11_09010, I6I11_09015